Candidate Homo sapiens genes, from OCR of the figure and alias matching: CAMTA1, CAMTA2, MYB

Caption: Integration of cold, heat, and ROS signaling in CBF-dependent and independent pathways for regulating plant cold stress response. Cold stress triggers changes in membrane fluidity and rigidity, and activates the expression of cold-regulated genes (CORs) through CBF-dependent and independent pathways. The chilling tolerance divergence 1 (COLD1) receives external cold stress signal and stimulates rice G-protein A subunit 1 (RGA1) activity. This further activates ANNEXIN1, the Ca2+ channels that transport Ca2+ into the cell. The COLD1/RGA activity and Ca2+ transmit cold stress signal to Ca2+/calmodulin-mediated signaling and Ca2+-dependent protein kinases (CDPKs) located in the cytosol. The CDPKs activities further convey cold stress signal through cytosolic and nuclear MAPKs signaling pathways, which leads to induction of ICE1 activity. ICE1 binds DRE/CRT motif in the promoter of CBF 1, 2, 3, and 4 and upregulates their expression. Integration of cold signal through Ca2+/calmodulin-mediated signaling activates interaction between CAMTAs and CM2 motif located in CBF promoter, which further upregulates COR genes expression. The presence of ABRE, SARE, G-box, W-box, AuXRE, and DRE motifs in CAMTAs promoters suggests the potential regulation of CAMTA by CBFs and other stress-responsive transcription factors (TFs). Accumulation of brassinosteroids promotes binding of BZR1 to E-box found in CBF1 or CBF2 genes and activates the expression of COR genes. Through CBF-independent pathway, the expression of CBF-independent COR genes is regulated through interaction of other TFs such as WRKY, MYB, and bZIP. The expression of CBF-independent COR genes could also be regulated through ROS signaling pathway, involving ROS produced by RESPIRATORY BURST OXIDASE HOMOLOG 1 (RBOH1). The ROS further regulate heat shock factors (HSFs) and heat shock protein 90 (HSP90) and hence develop multi-chaperone network that controls production of antioxidant enzymes. The multi-chaperone network is also involved in controlling HSP90 activity.
Paper: Fine-Tuning Cold Stress Response Through Regulated Cellular Abundance and Mechanistic Actions of Transcription Factors. Siti Nor Akmar Abdullah, et al. Front Plant Sci. 2022;13:850216. PMC9002269, F1
Pathway figure: Fine-Tuning Cold Stress Response Through Regulated Cellular Abundance and Mechanistic Actions of Transcription Factors
